Type: protein
Organism: Homo sapiens

Targets:
[this protein] down-regulates KLF4 (indirect). PMID 21673106
[this protein] up-regulates SRF by binding. PMID 21673106
[this protein] increases the expression of ACTG2 by transcriptional regulation (indirect). PMID 19797053

Regulator: MYOCD
Identifier: Q8IZQ8
Protein name: Myocardin